Caption: MSCs enhance EC stability through direct EC-MSC interactions and the release of soluble factors. Working biological model showing how MSCs inhibit EC proliferation, migration, and sprouting via release paracrine factors and direct effects following EC-MSC contact. Inhibition of these processes stabilizes the endothelium and may improve outcome in pathological conditions characterized by unregulated assembly or disassembly of blood vessels. Color images available online at www.liebertpub.com/scd
Paper: Human Mesenchymal Stem Cells Inhibit Endothelial Proliferation and Angiogenesis via Cell–Cell Contact Through Modulation of the VE-Cadherin/β-Catenin Signaling Pathway. Tyler Menge, et al. Stem Cells Dev. 2013 Jan 1;22(1):148-157. PMC3528090, F6
Pathway figure: MSCs enhance EC stability through direct EC-MSC interactions and the release of soluble factors
